# compound 12 [PMID: 12723943]
Type: synthetic organic

Targets:
1. B1 receptor [Bdkrb1] (antagonist; pKi 9.0; rat; PMID 12723943)
2. B1 receptor [BDKRB1] (antagonist; pKi 9.2; human; PMID 12723943)